Flavone and flavonol biosynthesis

ModelSEED model template for archaea, version 6. Each reaction is followed by the functional roles that bring it into a model.

UDP-glucose + Vitexin <=> UDP + Flavosativaside (rxn02544; conditional)
S-Adenosyl-L-methionine + Apigenin <=> S-Adenosyl-homocysteine + H+ + Acacetin (rxn02548; conditional)
UDP-glucose + Apigenin <=> UDP + Cosmetin (rxn02551; conditional)
UDP-apiose + Cosmetin <=> UDP + Apiin (rxn03120; conditional)
Malonyl-CoA + Apiin => CoA + Malonylapiin (rxn03165; conditional)
S-Adenosyl-L-methionine + Luteolin <=> S-Adenosyl-homocysteine + H+ + Chrysoeriol (rxn02561; conditional)
UDP-glucose + Luteolin <=> UDP + Luteolin 7-O-glucoside (rxn02562; conditional)
UDP-L-rhamnose + Luteolin 7-O-glucoside <=> UDP + Scolymoside (rxn04644; conditional)
UDPglucuronate + Luteolin <=> UDP + Luteolin 7-O-glucuronide (rxn02563; conditional)
UDPglucuronate + Luteolin 7-O-glucuronide <=> UDP + Luteolin 7-O-beta-D-diglucuronide (rxn04642; conditional)
UDPglucuronate + Luteolin 7-O-beta-D-diglucuronide <=> UDP + Luteolin 7-O-[beta-D-glucuronosyl-(1->2)-beta-D-glucuronide]-4'-O-beta-D- glucuronide (rxn04643; conditional)
UDP-glucose + Isovitexin <=> UDP + Isovitexin 2''-O-beta-D-glucoside (rxn02616; conditional)
UDP-glucose + Luteolin <=> UDP + Kaempferol 3-O-glucoside (rxn04463; conditional)
UDP-glucose + Kaempferol 3-O-glucoside <=> UDP + Sophoraflavonoloside (rxn04619; conditional)
UDP-glucose + Sophoraflavonoloside <=> UDP + Kaempferol 3-sophorotrioside (rxn04620; conditional)
4-Coumaroyl-CoA + Kaempferol 3-sophorotrioside => CoA + Kaempferol 3-O-[6-(4-coumaroyl)-beta-D-glucosyl-(1->2)-beta-D-glucosyl-(1->2)- beta-D-glucoside] (rxn04621; conditional)
S-Adenosyl-L-methionine + Luteolin <=> S-Adenosyl-homocysteine + 2 H+ + Kaempferide (rxn04622; conditional)
UDP-galactose + Luteolin <=> UDP + Trifolin (rxn04623; conditional)
UDP-glucose + Trifolin <=> UDP + Kaempferol 3-O-beta-D-glucosylgalactoside (rxn11514; gapfilling)
S-Adenosyl-L-methionine + Myricetin <=> S-Adenosyl-homocysteine + H+ + Laricitrin (rxn04630; conditional)
S-Adenosyl-L-methionine + Laricitrin <=> S-Adenosyl-homocysteine + H+ + Syringetin (rxn04631; conditional)
S-Adenosyl-L-methionine + Vitexin 2''-rhamnoside <=> S-Adenosyl-homocysteine + Isoswertisin 2''-rhamnoside (rxn04639; conditional)
S-Adenosyl-L-methionine + Quercetin <=> S-Adenosyl-homocysteine + 3-O-Methylquercetin (rxn01556; conditional)
S-Adenosyl-L-methionine + 3-O-Methylquercetin <=> S-Adenosyl-homocysteine + H+ + 3,7-Di-O-methylquercetin (rxn03633; conditional)
S-Adenosyl-L-methionine + 3,7-Di-O-methylquercetin <=> S-Adenosyl-homocysteine + H+ + 3,7,4'-Tri-O-methylquercetin (rxn02472; conditional)
UDP-glucose + H+ + Quercetin <=> UDP + Isotrifoliin (rxn01557; conditional)
UDP-L-rhamnose + Isotrifoliin <=> UDP + Rutin (rxn03351; conditional)
UDP-xylose + Rutin <=> UDP + Quercetin 3-(2G-xylosylrutinoside) (rxn04626; conditional)
3-phosphoadenylylsulfate + Quercetin <=> Adenosine 3-5-bisphosphate + Quercetin 3-sulfate (rxn01558; conditional)
3-phosphoadenylylsulfate + Quercetin 3,3'-bissulfate <=> Adenosine 3-5-bisphosphate + H+ + Quercetin 3,3',7-trissulfate (rxn02354; conditional)
3-phosphoadenylylsulfate + Quercetin 3-sulfate <=> Adenosine 3-5-bisphosphate + H+ + Quercetin 3,3'-bissulfate (rxn01907; conditional)
3-phosphoadenylylsulfate + Quercetin 3,4'-bissulfate <=> Adenosine 3-5-bisphosphate + H+ + Quercetin 3,4',7-trissulfate (rxn04624; conditional)
3-phosphoadenylylsulfate + Quercetin 3-sulfate <=> Adenosine 3-5-bisphosphate + H+ + Quercetin 3,4'-bissulfate (rxn01908; conditional)
Malonyl-CoA + Isotrifoliin => CoA + Quercetin 3-O-malonylglucoside (rxn04612; conditional)
UDP-glucose + Isotrifoliin <=> UDP + QUOSP (rxn04627; conditional)
UDP-glucose + QUOSP <=> UDP + Quercetin 3-sophorotrioside (rxn04628; conditional)
UDP-xylose + Isotrifoliin <=> UDP + Quercetin 3-O-[beta-D-xylosyl-(1->2)-beta-D-glucoside] (rxn04629; conditional)
UDP-L-rhamnose + Cosmetin <=> UDP + Rhoifolin (rxn04641; conditional)
H2O + Luteolin 7-O-[beta-D-glucuronosyl-(1->2)-beta-D-glucuronide]-4'-O-beta-D- glucuronide <=> Glucuronate + Luteolin 7-O-beta-D-diglucuronide (rxn11513; conditional)